tridecanal + NAD(+) + H2O = tridecanoate + NADH + 2 H(+)
Rhea reaction RHEA:88103

Left side:
- tridecanal: CHEBI:89816; formula C13H26O, charge 0; SMILES CCCCCCCCCCCCC=O
- NAD(+) [NAD(1−)]: CHEBI:57540; formula C21H26N7O14P2, charge -1; SMILES NC(=O)c1ccc[n+]([C@@H]2O[C@H](COP(=O)([O-])OP(=O)([O-])OC[C@H]3O[C@@H](n4cnc5c(N)ncnc54)[C@H](O)[C@@H]3O)[C@@H](O)[C@H]2O)c1
- H2O [water]: CHEBI:15377; formula H2O, charge 0; SMILES O
Right side:
- tridecanoate: CHEBI:125832; formula C13H25O2, charge -1
- NADH [NADH(2−)]: CHEBI:57945; formula C21H27N7O14P2, charge -2; SMILES NC(=O)C1=CN([C@@H]2O[C@H](COP(=O)([O-])OP(=O)([O-])OC[C@H]3O[C@@H](n4cnc5c(N)ncnc54)[C@H](O)[C@@H]3O)[C@@H](O)[C@H]2O)C=CC1
- 2 x H(+) [hydron]: CHEBI:15378; formula H, charge 1; SMILES [H+]
Status: approved, chemically balanced.
Specific form of: a long-chain fatty aldehyde + NAD(+) + H2O = a long-chain fatty acid + NADH + 2 H(+) (RHEA:10652)

Enzymes curated in Swiss-Prot (15 proteins, 11 organisms):
- Homo sapiens (Human): ALDH1A1, Aldehyde dehydrogenase 1A1 (P00352; physiological direction left-to-right; experimental; PMID:36966166); ALDH3A1, Aldehyde dehydrogenase 3A1 (P30838; physiological direction left-to-right; experimental; PMID:36966166)
- Bos taurus (Bovine): ALDH3A1, Aldehyde dehydrogenase 3A1 (P30907; physiological direction left-to-right; by similarity); ALDH1A1, Aldehyde dehydrogenase 1A1 (P48644; physiological direction left-to-right; by similarity)
- Canis lupus familiaris (Dog) (Canis familiaris): ALDH3A1, Aldehyde dehydrogenase 3A1 (A3RF36; physiological direction left-to-right; by similarity)
- Equus caballus (Horse): ALDH1A1, Aldehyde dehydrogenase 1A1 (P15437; physiological direction left-to-right; by similarity)
- Gallus gallus (Chicken): ALDH1A1, Aldehyde dehydrogenase 1A1 (P27463; physiological direction left-to-right; by similarity)
- Macaca fascicularis (Crab-eating macaque) (Cynomolgus monkey): ALDH1A1, Aldehyde dehydrogenase 1A1 (Q8HYE4; physiological direction left-to-right; by similarity)
- Mesocricetus auratus (Golden hamster): ALDH1A1, Aldehyde dehydrogenase 1A1 (P86886; physiological direction left-to-right; by similarity)
- Mus musculus (Mouse): Aldh1a1, Aldehyde dehydrogenase 1A1 (P24549; physiological direction left-to-right; by similarity); Aldh3a1, Aldehyde dehydrogenase 3A1 (P47739; physiological direction left-to-right; by similarity)
- Oryctolagus cuniculus (Rabbit): ALDH1A1, Aldehyde dehydrogenase 1A1 (Q8MI17; physiological direction left-to-right; by similarity)
- Ovis aries (Sheep): ALDH1A1, Aldehyde dehydrogenase 1A1 (P51977; physiological direction left-to-right; by similarity)
- Rattus norvegicus (Rat): Aldh3a1, Aldehyde dehydrogenase 3A1 (P11883; physiological direction left-to-right; by similarity); Aldh1a1, Aldehyde dehydrogenase 1A1 (P51647; physiological direction left-to-right; by similarity)

Literature: PMID:36966166
